Organism: Homo sapiens

Regulation collected from pathway and interaction resources:
1. E2F4 (Transcription factor E2F4) regulates transcription of [this gene product] [HTRIdb; PMID 17531812]
2. Binding partners, no direction known: CELSR3 [HPRD, SPIKE; PMID 12421765, 17145710]; MEGF10 [HPRD, SPIKE; PMID 12421765, 17145710]

Intercellular roles and location: intracellular, transmembrane

Target: SCAPER
Identifier: Q9BY12
Protein name: S phase cyclin A-associated protein in the endoplasmic reticulum